17beta-estradiol 3-O-(beta-D-glucuronate)(in) + ATP + H2O = 17beta-estradiol 3-O-(beta-D-glucuronate)(out) + ADP + phosphate + H(+)
Rhea reaction RHEA:86855

Left side:
- 17beta-estradiol 3-O-(beta-D-glucuronate) [17β-estradiol 3-O-(β-D-glucuronide)(1−)] (inside): CHEBI:136641; formula C24H31O8, charge -1; SMILES C[C@]12CC[C@@H]3c4ccc(O[C@@H]5O[C@H](C(=O)[O-])[C@@H](O)[C@H](O)[C@H]5O)cc4CC[C@H]3[C@@H]1CC[C@@H]2O
- ATP [ATP(4−)]: CHEBI:30616; formula C10H12N5O13P3, charge -4; SMILES Nc1ncnc2c1ncn2[C@@H]1O[C@H](COP(=O)([O-])OP(=O)([O-])OP(=O)([O-])[O-])[C@@H](O)[C@H]1O
- H2O [water]: CHEBI:15377; formula H2O, charge 0; SMILES O
Right side:
- 17beta-estradiol 3-O-(beta-D-glucuronate) [17β-estradiol 3-O-(β-D-glucuronide)(1−)] (outside): CHEBI:136641; formula C24H31O8, charge -1; SMILES C[C@]12CC[C@@H]3c4ccc(O[C@@H]5O[C@H](C(=O)[O-])[C@@H](O)[C@H](O)[C@H]5O)cc4CC[C@H]3[C@@H]1CC[C@@H]2O
- ADP [ADP(3−)]: CHEBI:456216; formula C10H12N5O10P2, charge -3; SMILES Nc1ncnc2c1ncn2[C@@H]1O[C@H](COP(=O)([O-])OP(=O)([O-])[O-])[C@@H](O)[C@H]1O
- phosphate [hydrogenphosphate]: CHEBI:43474; formula HO4P, charge -2; SMILES O=P([O-])([O-])O
- H(+) [hydron]: CHEBI:15378; formula H, charge 1; SMILES [H+]
Reaction SMILES (left to right): [H][C@@]12CCC3=C(C=CC(O[C@@H]4O[C@H](C(=O)[O-])[C@@H](O)[C@H](O)[C@H]4O)=C3)[C@@]1([H])CC[C@]1(C)[C@@H](O)CC[C@@]21[H].NC1=NC=NC2=C1N=CN2[C@@H]1O[C@H](COP(=O)([O-])OP(=O)([O-])OP(=O)([O-])[O-])[C@@H](O)[C@H]1O.[H]O[H]>>[H][C@@]12CCC3=C(C=CC(O[C@@H]4O[C@H](C(=O)[O-])[C@@H](O)[C@H](O)[C@H]4O)=C3)[C@@]1([H])CC[C@]1(C)[C@@H](O)CC[C@@]21[H].NC1=NC=NC2=C1N=CN2[C@@H]1O[C@H](COP(=O)([O-])OP(=O)([O-])[O-])[C@@H](O)[C@H]1O.O=P([O-])([O-])O.[H+]
Status: approved, transport across a membrane, chemically balanced.
Specific form of: a beta-D-glucuronoside(in) + ATP + H2O = a beta-D-glucuronoside(out) + ADP + phosphate + H(+) (RHEA:86935)

Enzymes curated in Swiss-Prot (13 proteins, 7 organisms):
- Homo sapiens (Human): ABCC3, ATP-binding cassette sub-family C member 3 (O15438; physiological direction left-to-right; experimental; PMID:29175180); ABCC2, ATP-binding cassette sub-family C member 2 (Q92887; physiological direction left-to-right; experimental; PMID:29175180); ABCG2, Broad substrate specificity ATP-binding cassette transporter ABCG2 (Q9UNQ0; physiological direction left-to-right; experimental; PMID:29175180)
- Bos taurus (Bovine): ABCG2, Broad substrate specificity ATP-binding cassette transporter ABCG2 (Q4GZT4; physiological direction left-to-right; by similarity)
- Macaca mulatta (Rhesus macaque): ABCG2, Broad substrate specificity ATP-binding cassette transporter ABCG2 (Q5MB13; physiological direction left-to-right; by similarity)
- Mus musculus (Mouse): Abcc3, ATP-binding cassette sub-family C member 3 (B2RX12; physiological direction left-to-right; by similarity); Abcg2, Broad substrate specificity ATP-binding cassette transporter ABCG2 (Q7TMS5; physiological direction left-to-right; by similarity); Abcc2, ATP-binding cassette sub-family C member 2 (Q8VI47; physiological direction left-to-right; by similarity)
- Oryctolagus cuniculus (Rabbit): ABCC2, ATP-binding cassette sub-family C member 2 (Q28689; physiological direction left-to-right; by similarity)
- Rattus norvegicus (Rat): Abcc3, ATP-binding cassette sub-family C member 3 (O88563; physiological direction left-to-right; by similarity); Abcc2, ATP-binding cassette sub-family C member 2 (Q63120; physiological direction left-to-right; by similarity); Abcg2, Broad substrate specificity ATP-binding cassette transporter ABCG2 (Q80W57; physiological direction left-to-right; by similarity)
- Sus scrofa (Pig): ABCG2, Broad substrate specificity ATP-binding cassette transporter ABCG2 (Q8MIB3; physiological direction left-to-right; by similarity)

Literature: PMID:29175180
